HDAC6 Deacetylase Activity Is Required for Hypoxia-Induced Invadopodia Formation and Cell Invasion
HDAC6 Deacetylase Activity Is Required for Hypoxia-Induced Invadopodia Formation and Cell Invasion. Dominique Arsenault, et al. PLoS One. 2013;8(2):e55529. PMC3566011, F8

The hypoxic microenvironment in solid tumor is proposed to influence invadopodia formation through a biphasic mechanism involving the regulation of HDAC6, followed by activation of the TGFβ/Smad3-dependent signaling pathway. First, hypoxia leads to the activation of the EGF/EGFR pathway, which enhances HDAC6 tubulin deacetylase activity. In parallel, hypoxia increases the expression of the proprotein convertase furin, resulting in enhanced TGFβ processing and bioactivation. HDAC6 tubulin deacetylation may allow the desequestration of Smad3 from the MT network leading to its activation and nuclear translocation. Smad3 translocation leads to enhanced transcription of TGFβ inducible genes and invadopodia production. In this model, HDAC6 might also translocate to the cell periphery where it was shown to be involved in cortactin deacetylation an event needed for the formation of actin-rich invadopodia structures.

Candidate Homo sapiens genes, from OCR of the figure and alias matching: EGFR, FURIN, HDAC6, SMAD3
